Ortholog: adenosine deaminase CECR1
KEGG ortholog K19572
Symbol: CECR1, ADA2
EC: 3.5.4.4

Reactions catalysed:
  Adenosine + H2O <=> Inosine + Ammonia (R01560)
  Deoxyadenosine + H2O <=> Deoxyinosine + Ammonia (R02556)

Pathways:
  Purine metabolism (map00230)
  Metabolic pathways (map01100)
  Nucleotide metabolism (map01232)

Modules:
  Adenine ribonucleotide degradation, AMP => Urate (M00958)

Diseases:
  Polyarteritis nodosa (H01382)
  Sneddon syndrome (H02883)

Functional classification:
  Enzymes > 3. Hydrolases > 3.5  Acting on carbon-nitrogen bonds, other than peptide bonds > 3.5.4  In cyclic amidines > 3.5.4.4  adenosine deaminase

Genes in model organisms:
  Homo sapiens (human): ADA2
  Drosophila melanogaster (fruit fly): Adgf-E, Adgf-A2, Adgf-A, Adgf-B, Adgf-C, Adgf-D
  Danio rerio (zebrafish): ada2a, ada2b

Cross-references:
  GO: 0004000

References:
  Zavialov AV and Engstrom A. Human ADA2 belongs to a new family of growth factors with adenosine deaminase activity. Biochem J 391:51-7 (2005) doi:10.1042/BJ20050683
